Text mining of the figure suggests these Homo sapiens genes: BMP6, GDF5, TNF, BMP4, BMPR2, SMAD1, SMAD4, MMP2, PPARG, EP300, PPARA, CASP9, BCL2, HMOX1, CASP3, CASP8, SOD1, TF, PTGS2

Caption: TGF-β family members may interfere with the multiple roles of TNF-α/IL-1via HO-1, p300, PPARα, and PPARγ.
Paper: Altered Cytokine Gene Expression in Peripheral Blood Monocytes across the Menstrual Cycle in Primary Dysmenorrhea: A Case-Control Study. Hongyue Ma, et al. PLoS One. 2013;8(2):e55200. PMC3563666, Figure 4
Pathway figure: Altered Cytokine Gene Expression in Peripheral Blood Monocytes across the Menstrual Cycle in Primary Dysmenorrhea: A Case-Control Study
